Enzyme: vellosimine dehydrogenase
EC 1.1.1.273
Class: Oxidoreductases > Acting on the CH-OH group of donors > With NAD+ or NADP+ as acceptor
Systematic name: 10-deoxysarpagine:NADP+ oxidoreductase

## Reaction
- 10-deoxysarpagine + NADP+ = vellosimine + NADPH + H+

## Reactions in KEGG
- 10-Deoxysarpagine + NADP+ <=> Vellosimine + NADPH + H+ (R05827)

## Substrates
- 10-deoxysarpagine; NADP+

## Products
- vellosimine; NADPH; H+

## Pathways
- Indole alkaloid biosynthesis (map00901)
- Biosynthesis of secondary metabolites (map01110)

## Comment
- Also acts on related alkaloids with an endo-aldehyde group as vellosimine (same stereochemistry at C-16) but only slight activity with exo-aldehydes. Detected in many cell suspension cultures of plants from the family Apocynaceae.

## History
- EC 1.1.1.273 created 2002

## References
- Pfitzner et al. Characteristics of vellosimine reductase, a specific enzyme involved in the biosynthesis of the Rauwolfia alkaloid sarpagine. Tetrahedron 40:1691-1699 (1984)
